# BAS1 regulon (part 2 of 2)

Organism: Saccharomyces cerevisiae S288c
Source: YEASTRACT+
Targets: 3815 genes: 196 with DNA binding evidence, 3754 with expression evidence, 135 with both
Sign: positive means that the factor raises the gene's expression

YJL193W, RPS14B, RPS22A, SWE1, MNN5, CPS1, SET2, FAR1, LCB3, REC107, GEA1, POL32, ANB1, BFA1, HAM1, BUD4, YJR114W, STE24, YJR124C, MNS1, PMT4, DAL5, PGU1, URA1, MST1,
MCD4, PIR1, RPS27A, PGM1, YPK1, OAC1, PRR1, HSL1, CWP1, LHS1, NUP120, PHD1, UGP1, RSC4, DAL80, GAP1, YKR041W, HFL1, YSR3, TRZ1, MTD1, PXL1, SRP40, BAS1, YLL032C,
GPI13, STU2, MLO50, SHM2, MEF1, GAL2, RAX2, ALT1, ERG27, ACE2, PUT1, YLR162W, SWI6, TOS4, MMR1, PNP1, CLB4, YCS4, MCM5, NNT1, ACO1, BUD6, GAS2, KAP95, DIC1,
BUD8, ADE13, ELO3, CSR1, SWC7, AFG2, DUS4, URA4, VMA6, SST2, YLR462W, RSC9, CAC2, TUB1, OGG1, YMD8, UNG1, CVM2, SPT5, CDC5, PLB2, YMR013W-A, EIS1, HOF1, ARP9,
RNA14, NPL6, MYO5, SPC24, ADE17, DLT1, DPI35, GCV2, CIK1, CLN1, YMR209C, MGL2, EFR3, GAS3, RRP5, BCH1, RPL20A, DYN3, ADE4, FET4, MDJ2, RPL18B, PCL1, WSC2, CAF120,
PIK1, FOL1, CRS1, VPS75, KEX2, ADE12, RAP1, WHI3, NOP13, MEP2, KRE33, TOM70, YNL108C, TCB2, NIS1, SUN4, YNL058C, ARE2, COQ2, YNR061C, PUL3, YOL159C-A, DCP1, ARG8, HRP1,
PAP2, YOL107W, WRS1, MDM20, YOL057W, GSH2, SIL1, YOL024W, YOL014W, HTZ1, CSI2, YOR008C-A, HST3, BUB3, HIR2, RSB1, SLD7, SGO1, WHI5, LPX1, ECM3, ADE2, SFL1, LAS17, FYV12,
MSB1, RFC1, ABP140, SEC63, RPS10A, RAX1, SPS4, SFG1, PUT4, AMF1, FEX1, FEX2, KEL3, BBP1, VIK1, CIN2, ALG5, RKM1, YIG1, PRM3, MRX4, CDC60, AIM44, FRK1, TBF1,
BEM3, EEB1, ALD6, RPA135, ARP7, TIF5, SMK1, RRG8, CLB2, RRP9, KAR3, AQY1, GCV3, LTE1, PMT2, CCR4, ERP2, ADE1, KIN3, PRM9, SRO77, BRN1, BOI1, YBL081W, AAR2,
KIP1, SAS3, URA7, HEK2, YBL029W, ALK2, HTA2, HTB2, DSF2, CHS2, CST26, REB1, PFF1, TEC1, MIS1, AAC3, RFC5, SRS2, SCP160, LAS21, YJL052C-A, IRC8, YBR219C, TYC1, YDR169C-A,
YDR182W-A, CSH1, MIN10, YGR146C-A, YHR022C-A, YHR050W-A, YIR021W-A, YIL134C-A, YLL066W-B, YLR154W-E, YLR154C-H, YLR285C-A, YMR001C-A, YMR030W-A, YMR230W-A, DGR1, YNL067W-B, YOR316C-A, YOR376W-A, YAR035C-A, YBL071C-B

Microarray analysis - wt vs TF mutant (indirect evidence; Servant 2012, PMID 22379133). Strain S288c. Condition: conditions of severe adenine starvation. Genes negatively regulated (193):
PHO5, KAR4, FIG2, INH1, STF1, PRM7, BSC1, YDR034C-A, PST1, AFR1, SDH4, PHM6, MOR1, MFA1, QCR7, HSP31, RIP1, PHM8, GPP2, VTC1, YER138W-A, SNZ3, HSP12, QCR6, CLG1,
COX13, COX4, AMS1, GPG1, MF(ALPHA)2, YGL088W, AGA2, GSC2, NQM1, ECL1, RNR4, QCR9, RIM4, QCR10, SPL2, YHR214W-A, PHO12, CSS1, PRM5, RNR3, MET28, QCR8, NCA3, RNR2, SAG1,
CYC1, MIR1, BNA2, PIR3, MDH1, ATP7, PLN1, YLL053C, SDH2, COX12, OSW2, YPS3, ASP3-4, ATP14, CDA1, CIS1, HUG1, PRM6, PLB1, YMR046W-A, NDE1, RGM1, COX7, SNZ2, THI12,
PRM1, BSC4, YGP1, POR1, COX5A, PBI2, AGA1, HPF1, DDR2, CYT1, GCY1, BAG7, YOR338W, TYE7, FIT2, FIT3, ATP15, YPL088W, LEE1, VTC3, YPR002C-A, ATP20, QCR2, Q0010, Q0017,
COX1, AI3, ATP8, ATP6, YAR068W, PHO11, YBL107W-A, ATP1, MOH1, PET9, FUS3, YBR012C, ATP3, FIG1, YRO2, HSP26, ARG3, TDH1, YAR009C, YCL019W, YDR034C-D, YBL005W-B, YDR034C-C, YDR098C-B, YDR098C-A,
YDR170W-A, YDR210C-C, YDR210W-A, YDR316W-B, YDR316W-A, YDR365W-B, YDR365W-A, YER160C, YER053C-A, YER138C, YER159C-A, YFL002W-A, YGR161C-D, YGR027W-B, YGR038C-B, YAR010C, YGR109W-B, YGR109W-A, YIL080W, YIL082W-A, YJR027W, YJR028W, YJR026W, YLR157C-B, YLR035C-A,
YLR227W-B, YLR227W-A, YLR410W-A, YML045W, YML039W, YMR045C, YNL284C-A, YNL284C-B, YOL103W-B, YOL103W-A, YOR142W-B, YOR142W-A, YOR192C-A, YOR343W-B, YOR343W-A, YPL257W-B, YPR158C-D, YPR137C-B, YPR158C-C, YPR158W-A, YBL005W-A, YBR012W-A, YBL101W-A, YBL101W-B, YBR012W-B,
YCL020W, YDR210C-D, YDR210W-B, YDR261C-D, YDR261W-A, YDR261W-B, YFL002W-B, YGR161W-A, YGR161W-B, YHR214C-B, YJR029W, YLR410W-B, YML045W-A, YMR046C, YMR050C, YNL054W-B, YOR192C-B, YPR158W-B

RNA-seq analysis - WT vs TF Deletion (indirect evidence; Zhu 2015, PMID 26245832). Strain SK1. Condition: Cells from a stationary culture in YPD medium were inoculated into fresh YPD medium to a final concentration equivalent to an A 600 of 0.25, and grown at 30 °C for 12 h. Genes negatively regulated (961):
SEO1, YAL064W-B, PBY1, EXO84, AIM3, CYC8, RAD16, LYS2, TEF2, TPS1, HSL7, CKS1, YBR138C, YSW1, SLI15, IFA38, CDC28, TYR1, PEX32, NPL4, UMP1, DTR1, PCH2, MSI1, TAF5,
FTH1, DUR12, PYC2, PCS60, SWC5, AAG1, THI2, ISW1, ARO4, SPO23, SHM1, RIF1, DUG2, SSH1, APE3, SNF5, GEX1, PRD1, APA1, SPS22, EMC1, MGR1, PDI1, YCL021W-A, LEU2,
GBP2, STP22, LDB16, CDC10, SRD1, MATALPHA1, RRT12, RSC6, SED4, FUB1, FIG2, MPH2, ADY3, PTP1, SHS1, CWC2, YDL199C, ASF2, UFD2, YDL186W, DLD2, RPC53, RPN5, CCT4, CDC53,
CDC48, UBP1, NUP84, YDL114W, YDL109C, KIN28, QRI1, GET3, NDE2, THI3, MRK1, VAM6, AHK1, RAD59, NAT1, PRM7, BSC1, MPS1, APC11, RPT2, PTC1, NTH1, YRB1, YDR042C, HEM13,
BAP3, RPS13, RRG1, RTR2, AFR1, RLI1, GIS1, GRX3, STE5, SPO71, PDS1, APC4, DPB4, SAN1, NBP2, HSP42, SUP35, UPS3, HST4, NUP42, COQ4, MSS4, GCD6, TCP1, AHA1,
SPR28, LYS4, SWM1, DIN7, HEL2, CCC2, DON1, ZIP1, PMT7, TFB1, HIM1, YCG1, YSP2, RQC1, YDR341C, YDR344C, YPS7, SPC110, CTS2, PHO92, ARO10, URH1, DIT2, DIT1, PDR15,
SIZ1, YDR415C, HKR1, CAD1, NPL3, PPZ2, THI74, LRS4, SSN2, TOM1, PKH3, DIG2, PAC11, PLM2, SAM2, GMC1, GNP1, SMT3, YDR514C, EMI2, GRH1, EUG1, URC2, SPS2, SPS1,
RBA50, FIT1, DSF1, PRB1, SDD1, POL5, GTA1, CYC7, RAD23, YEL023C, GEA2, NPP2, EDC3, MIT1, TIR1, HEM14, RPN3, YAT2, GAL83, ZRG8, EDC2, SAH1, MEI4, SAP1, PIC2,
FCY22, GPP2, VHR2, MOT2, PTP3, YER076C, YER084W, LDM1, SBH1, DOT6, SHC1, RPS8B, SSA4, NUP157, MAM1, GLE2, BOI2, SPR6, YCK3, BEM2, PAB1, DNF1, CCA1, ISC10, ALR2,
OTU1, FET5, YFL040W, TUB2, RIM15, CAK1, FRS2, YFL012W, HXT10, CDC4, NIC96, YFR006W, GCN20, UBP6, DCV1, YFR012W-A, GSY1, AIP5, YFR018C, FAB1, ATG18, PES4, CDC14, RRT5, CDC26,
FZF1, HFM1, ZIP2, CSE1, NIF3, VAM7, NCS6, YGL204C, KEX1, TPN1, MPT5, SAE2, SPO74, RAD54, SUT1, AIM14, RCK1, ROG1, HUL5, YGL138C, CEG1, MET13, COQ8, CDC20, YGL081W,
MPS2, HSF1, NPY1, YBP2, RPT6, OCH1, PGD1, STT3, BIL2, LEU1, CDH1, SNU71, EAT1, YGR035C, ACB1, UFD1, SCM4, MUP1, PEF1, SPR3, ERG25, YGR079W, GCD2, UTP22, PRP31,
ASK10, TEL2, SRB5, YGR111W, PPT1, ASN2, TPO2, BTN2, ECL1, CYS4, PTI1, RTS3, TIF4631, TYS1, FYV8, SNG1, YPP1, ELP2, PCT1, YGR210C, ZPR1, RPS0A, AZR1, AMA1, YHB1,
PEX21, YAP1802, RIE1, TNA1, SAY1, YGR266W, YGR273C, CWC22, BIO2, SBP1, OCA5, YHL026C, RIM4, SPO11, RPS20, YHL008C, ERG11, TDA3, YSC84, YSC83, DED81, YHR020W, RPN1, ERC1, NCP1,
TRM5, ERG7, NAM8, TRA1, BIG1, KIC1, DMA1, SET1, NDT80, YHS7, MTC6, SPO12, CDC23, RGD3, GND1, SSP1, PFS1, GPI16, EGD2, RPN10, SMN1, SET5, BAT1, FLO5, IMA3,
CSS1, BNR1, ATG32, CCT2, VHS2, CSM2, POG1, RPI1, SDP1, HOS4, COX5B, YIL092W, SER33, SPO22, RPS24B, YIL067C, SNP1, NEO1, GVP36, PRM2, ULP2, SSM4, PDR11, TIR3, PAN1,
EGH1, PRI1, GAT4, YVH1, HXT9, YJL218W, IMA5, OPT1, ACO2, PHO90, SOP4, PFD1, ATG27, PIR5, SSY5, DAS1, YJL132W, SPT10, MTC1, CCT7, IME2, SET4, GSH1, LSB6, RRN7,
MPS3, PRE3, MDE1, BNA1, HUL4, ANB1, CYC1, CCT5, RFC2, CDC11, GRR1, YJR098C, YUH1, VPS25, LIH1, PXP2, TDA4, JHD2, RPS5, VPS70, STR2, MNS1, IML1, HMS2, BAT2,
DAN1, MPH3, COS9, DOA1, PEX1, HYM1, STE3, NNK1, APE2, RPT1, RMA1, SHE2, DGR2, ABF1, HAP4, GFA1, AAN1, MUD2, LHS1, OSI1, ASK1, SPC42, CDC16, UFD4, VPS1,
YKR005C, TOF2, YKR018C, IRS4, SPO14, UTH1, NAP1, YSR3, DYN1, LAS1, CCP1, DRE2, TGL4, PXL1, FLO10, AYT1, MMP1, HSU1, YLL053C, FRE6, YBT1, YLL032C, TPO1, ISA1, SSA2,
DPS1, YEH1, SPO75, NOC3, PAM18, POM34, UBR2, AAT2, ADE16, YLR030W, STU2, MLO50, OSW2, FRS1, XYL2, LAM6, ARP6, CSF1, GIS3, IOC2, KIN2, ICT1, CDC45, APC2, DCN1,
CKI1, RKM5, MDL1, HCR1, NMT1, HMX1, HRD3, PNP1, CLB4, CRR1, CPR6, ADY4, TOP3, THI7, VPS34, CSC1, MAP1, CDD1, HSP60, LCB5, NNT1, MEC3, SEC72, ECM38, CDA1,
CDA2, CDC25, CDC3, PEX30, REC102, JIP3, MID2, NUP2, VRP1, SPO77, GAS2, RPL26A, KAP95, DCR2, MDM30, ELO3, SEC61, CSR1, REH1, AFG2, SFP1, INA1, YLR419W, SEN1, DIF1,
MRPL4, SEC39, ECM7, RPL6B, HMG2, ERO1, ERG13, PGA3, TUB3, YML119W, TAF8, CAC2, CUE4, ARG81, YML096W, TUB1, SMA2, ORC1, PIF1, NTE1, HUG1, PRM6, RRN11, CAT2, RAD52,
USA1, RPS17A, PSP2, ERG6, CDC5, SOK2, SPO20, FMS1, RCH1, ARG80, NUP116, AVO2, SEC14, RPL15B, YMR122C, STO1, ECM16, POM152, REC114, ERG29, NDE1, TIF34, LDO45, LDO16, HOT1,
ECM5, HSC82, SGS1, YMR196W, CIK1, YMR209C, MGL2, CEF1, SCJ1, ERG8, FUS2, RNH1, YHM2, MLO1, YMR253C, YMR262W, ZDS1, DSK2, FCP1, NGL2, LCB1, FKS3, TGL3, PRE5, FET4,
HXT14, RFA2, CLA4, ALP1, LYP1, PDR17, POL2, FOL1, NRD1, ZWF1, YNL234W, CNM67, RAP1, SPS18, UBP10, PBR1, MDG1, APC1, PSD1, YCK2, ALF1, MFA2, YNL134C, NRK1, TEP1,
FAR11, NAF1, NMA111, TOM70, NCS2, DMA2, DBP2, CYB5, PHO23, YNL095C, YNL092W, SAL1, EOS1, YDJ1, GCD10, NOP2, IDH1, YNL034W, YNL033W, SAM50, YNL018C, HEF3, SPO1, SIS1, PET8,
RPC34, LRO1, YNR014W, SMM1, SEC12, ALG12, PPG1, MVD1, LYS9, BIO5, BIO4, YNR064C, PDR18, CSS3, HXT11, HPF1, ZPS1, MED7, GAS4, RPL25, TRM13, MCH4, MDY2, PKH2, SDD3,
WRS1, SPO21, IRA2, HST1, RTG1, RIB2, YOL057W, THI20, GSH2, RRT8, LDS2, PSK2, RPS15, YOL036W, SIL1, GAS5, YOL024W, IRC10, HRD1, SIN3, SGT2, TIR4, AUS1, YOR019W, HST3,
STI1, HMS1, EXO1, DBP5, NRT1, SGO1, PTC5, TMA46, NUP1, LEU9, CEX1, RPT5, RTC5, AFI1, VPS17, RUP1, NFI1, PUP1, ALE1, DCI1, MSB1, SPR1, STE4, SPR2, RFC1,
MCT1, MKK1, HES1, ABP140, PUS7, APC5, CLP1, TUM1, OSW1, RPT4, GCD1, FSF1, HEM4, TIM18, MUM3, ISW2, MCH5, SNU66, LDB19, SCD5, YOR338W, RPA43, MNE1, CIR2, PDE2,
PRE10, YOR365C, FDH1, SAM3, PBI1, PLC1, ACM1, KEL3, BBP1, GAL4, HUT1, HSP82, NEW1, FMP40, THI6, HRR25, NAB3, MF(ALPHA)1, MRN1, CBC2, CUP9, SPT14, OYE3, MEX67, BEM4,
CDC60, PRM4, UME1, RPL5, SPO19, HHO1, SPC29, DBP1, YPL113C, PEX25, CAR1, GDE1, SSE1, EEB1, SEC16, BRO1, MUK1, BTS1, TIM50, PDR12, CAM1, SRL4, SVL3, SMA1, ECM23,
TAF3, AIM45, ICL2, REC8, YPR015C, MCM4, SDD4, YPR027C, APL4, SRO7, ATG11, SMK1, ARO7, JID1, FCY1, ROX1, SPE3, YPR078C, MRL1, TEF1, SYT1, PRE2, RPN7, CLB5, YLH47,
ANT1, TAZ1, NOC4, CUR1, KRE6, SGV1, TIF3, MET16, PRP4, GDB1, CNE1, OAF1, GEM1, PTA1, GIP4, MYO4, DRS2, PMT2, CCR4, LDS1, DEP1, SSA1, NUP60, CDC15, PRM9,
YAT1, SWH1, FLO1, SRO77, PKC1, MRX3, MAP2, ALG3, YBL081W, AST1, PTH2, ECM13, FUI1, STU1, MCM2, RRN6, SCT1, LAA2, HIR1, NTH2, DSF2, GAL7, GAL10, GAL1, CHS3,
OLA1, RKM3, FAT1, GIP1, PRP6, BAP2, TAT1, HSP26, ECM8, RPG1, SEC18, MIS1, ARG3, ALY2, NET1, JEM1, ARG2, NUP82, IKS1, SDH9, YJL043W, LOH1, IRC18, KAR2, VPS53,
YKR104W, LYS20, IMP21, LYS21, YML100W-A, MIP6, AAP1, YBL100W-C, MIN7, YDL007C-A, YKL104W-A

RNA-seq analysis - WT vs TF Deletion (indirect evidence; Zhu 2015, PMID 26245832). Strain SK1. Condition: Cells were grown in YPA for 13.5–14 hr at 30°, harvested, resuspended in 2% potassium acetate, and sporulated at 30°. Then, 15 OD600 units of cells were collected at 4 hr in meiosis for RNAseq. Transcription factor gene deletion. Genes negatively regulated (961):
SEO1, YAL064W-B, PBY1, EXO84, AIM3, CYC8, RAD16, LYS2, TEF2, TPS1, HSL7, CKS1, YBR138C, YSW1, SLI15, IFA38, CDC28, TYR1, PEX32, NPL4, UMP1, DTR1, PCH2, MSI1, TAF5,
FTH1, DUR12, PYC2, PCS60, SWC5, AAG1, THI2, ISW1, ARO4, SPO23, SHM1, RIF1, DUG2, SSH1, APE3, SNF5, GEX1, PRD1, APA1, SPS22, EMC1, MGR1, PDI1, YCL021W-A, LEU2,
GBP2, STP22, LDB16, CDC10, SRD1, MATALPHA1, RRT12, RSC6, SED4, FUB1, FIG2, MPH2, ADY3, PTP1, SHS1, CWC2, YDL199C, ASF2, UFD2, YDL186W, DLD2, RPC53, RPN5, CCT4, CDC53,
CDC48, UBP1, NUP84, YDL114W, YDL109C, KIN28, QRI1, GET3, NDE2, THI3, MRK1, VAM6, AHK1, RAD59, NAT1, PRM7, BSC1, MPS1, APC11, RPT2, PTC1, NTH1, YRB1, YDR042C, HEM13,
BAP3, RPS13, RRG1, RTR2, AFR1, RLI1, GIS1, GRX3, STE5, SPO71, PDS1, APC4, DPB4, SAN1, NBP2, HSP42, SUP35, UPS3, HST4, NUP42, COQ4, MSS4, GCD6, TCP1, AHA1,
SPR28, LYS4, SWM1, DIN7, HEL2, CCC2, DON1, ZIP1, PMT7, TFB1, HIM1, YCG1, YSP2, RQC1, YDR341C, YDR344C, YPS7, SPC110, CTS2, PHO92, ARO10, URH1, DIT2, DIT1, PDR15,
SIZ1, YDR415C, HKR1, CAD1, NPL3, PPZ2, THI74, LRS4, SSN2, TOM1, PKH3, DIG2, PAC11, PLM2, SAM2, GMC1, GNP1, SMT3, YDR514C, EMI2, GRH1, EUG1, URC2, SPS2, SPS1,
RBA50, FIT1, DSF1, PRB1, SDD1, POL5, GTA1, CYC7, RAD23, YEL023C, GEA2, NPP2, EDC3, MIT1, TIR1, HEM14, RPN3, YAT2, GAL83, ZRG8, EDC2, SAH1, MEI4, SAP1, PIC2,
FCY22, GPP2, VHR2, MOT2, PTP3, YER076C, YER084W, LDM1, SBH1, DOT6, SHC1, RPS8B, SSA4, NUP157, MAM1, GLE2, BOI2, SPR6, YCK3, BEM2, PAB1, DNF1, CCA1, ISC10, ALR2,
OTU1, FET5, YFL040W, TUB2, RIM15, CAK1, FRS2, YFL012W, HXT10, CDC4, NIC96, YFR006W, GCN20, UBP6, DCV1, YFR012W-A, GSY1, AIP5, YFR018C, FAB1, ATG18, PES4, CDC14, RRT5, CDC26,
FZF1, HFM1, ZIP2, CSE1, NIF3, VAM7, NCS6, YGL204C, KEX1, TPN1, MPT5, SAE2, SPO74, RAD54, SUT1, AIM14, RCK1, ROG1, HUL5, YGL138C, CEG1, MET13, COQ8, CDC20, YGL081W,
MPS2, HSF1, NPY1, YBP2, RPT6, OCH1, PGD1, STT3, BIL2, LEU1, CDH1, SNU71, EAT1, YGR035C, ACB1, UFD1, SCM4, MUP1, PEF1, SPR3, ERG25, YGR079W, GCD2, UTP22, PRP31,
ASK10, TEL2, SRB5, YGR111W, PPT1, ASN2, TPO2, BTN2, ECL1, CYS4, PTI1, RTS3, TIF4631, TYS1, FYV8, SNG1, YPP1, ELP2, PCT1, YGR210C, ZPR1, RPS0A, AZR1, AMA1, YHB1,
PEX21, YAP1802, RIE1, TNA1, SAY1, YGR266W, YGR273C, CWC22, BIO2, SBP1, OCA5, YHL026C, RIM4, SPO11, RPS20, YHL008C, ERG11, TDA3, YSC84, YSC83, DED81, YHR020W, RPN1, ERC1, NCP1,
TRM5, ERG7, NAM8, TRA1, BIG1, KIC1, DMA1, SET1, NDT80, YHS7, MTC6, SPO12, CDC23, RGD3, GND1, SSP1, PFS1, GPI16, EGD2, RPN10, SMN1, SET5, BAT1, FLO5, IMA3,
CSS1, BNR1, ATG32, CCT2, VHS2, CSM2, POG1, RPI1, SDP1, HOS4, COX5B, YIL092W, SER33, SPO22, RPS24B, YIL067C, SNP1, NEO1, GVP36, PRM2, ULP2, SSM4, PDR11, TIR3, PAN1,
EGH1, PRI1, GAT4, YVH1, HXT9, YJL218W, IMA5, OPT1, ACO2, PHO90, SOP4, PFD1, ATG27, PIR5, SSY5, DAS1, YJL132W, SPT10, MTC1, CCT7, IME2, SET4, GSH1, LSB6, RRN7,
MPS3, PRE3, MDE1, BNA1, HUL4, ANB1, CYC1, CCT5, RFC2, CDC11, GRR1, YJR098C, YUH1, VPS25, LIH1, PXP2, TDA4, JHD2, RPS5, VPS70, STR2, MNS1, IML1, HMS2, BAT2,
DAN1, MPH3, COS9, DOA1, PEX1, HYM1, STE3, NNK1, APE2, RPT1, RMA1, SHE2, DGR2, ABF1, HAP4, GFA1, AAN1, MUD2, LHS1, OSI1, ASK1, SPC42, CDC16, UFD4, VPS1,
YKR005C, TOF2, YKR018C, IRS4, SPO14, UTH1, NAP1, YSR3, DYN1, LAS1, CCP1, DRE2, TGL4, PXL1, FLO10, AYT1, MMP1, HSU1, YLL053C, FRE6, YBT1, YLL032C, TPO1, ISA1, SSA2,
DPS1, YEH1, SPO75, NOC3, PAM18, POM34, UBR2, AAT2, ADE16, YLR030W, STU2, MLO50, OSW2, FRS1, XYL2, LAM6, ARP6, CSF1, GIS3, IOC2, KIN2, ICT1, CDC45, APC2, DCN1,
CKI1, RKM5, MDL1, HCR1, NMT1, HMX1, HRD3, PNP1, CLB4, CRR1, CPR6, ADY4, TOP3, THI7, VPS34, CSC1, MAP1, CDD1, HSP60, LCB5, NNT1, MEC3, SEC72, ECM38, CDA1,
CDA2, CDC25, CDC3, PEX30, REC102, JIP3, MID2, NUP2, VRP1, SPO77, GAS2, RPL26A, KAP95, DCR2, MDM30, ELO3, SEC61, CSR1, REH1, AFG2, SFP1, INA1, YLR419W, SEN1, DIF1,
MRPL4, SEC39, ECM7, RPL6B, HMG2, ERO1, ERG13, PGA3, TUB3, YML119W, TAF8, CAC2, CUE4, ARG81, YML096W, TUB1, SMA2, ORC1, PIF1, NTE1, HUG1, PRM6, RRN11, CAT2, RAD52,
USA1, RPS17A, PSP2, ERG6, CDC5, SOK2, SPO20, FMS1, RCH1, ARG80, NUP116, AVO2, SEC14, RPL15B, YMR122C, STO1, ECM16, POM152, REC114, ERG29, NDE1, TIF34, LDO45, LDO16, HOT1,
ECM5, HSC82, SGS1, YMR196W, CIK1, YMR209C, MGL2, CEF1, SCJ1, ERG8, FUS2, RNH1, YHM2, MLO1, YMR253C, YMR262W, ZDS1, DSK2, FCP1, NGL2, LCB1, FKS3, TGL3, PRE5, FET4,
HXT14, RFA2, CLA4, ALP1, LYP1, PDR17, POL2, FOL1, NRD1, ZWF1, YNL234W, CNM67, RAP1, SPS18, UBP10, PBR1, MDG1, APC1, PSD1, YCK2, ALF1, MFA2, YNL134C, NRK1, TEP1,
FAR11, NAF1, NMA111, TOM70, NCS2, DMA2, DBP2, CYB5, PHO23, YNL095C, YNL092W, SAL1, EOS1, YDJ1, GCD10, NOP2, IDH1, YNL034W, YNL033W, SAM50, YNL018C, HEF3, SPO1, SIS1, PET8,
RPC34, LRO1, YNR014W, SMM1, SEC12, ALG12, PPG1, MVD1, LYS9, BIO5, BIO4, YNR064C, PDR18, CSS3, HXT11, HPF1, ZPS1, MED7, GAS4, RPL25, TRM13, MCH4, MDY2, PKH2, SDD3,
WRS1, SPO21, IRA2, HST1, RTG1, RIB2, YOL057W, THI20, GSH2, RRT8, LDS2, PSK2, RPS15, YOL036W, SIL1, GAS5, YOL024W, IRC10, HRD1, SIN3, SGT2, TIR4, AUS1, YOR019W, HST3,
STI1, HMS1, EXO1, DBP5, NRT1, SGO1, PTC5, TMA46, NUP1, LEU9, CEX1, RPT5, RTC5, AFI1, VPS17, RUP1, NFI1, PUP1, ALE1, DCI1, MSB1, SPR1, STE4, SPR2, RFC1,
MCT1, MKK1, HES1, ABP140, PUS7, APC5, CLP1, TUM1, OSW1, RPT4, GCD1, FSF1, HEM4, TIM18, MUM3, ISW2, MCH5, SNU66, LDB19, SCD5, YOR338W, RPA43, MNE1, CIR2, PDE2,
PRE10, YOR365C, FDH1, SAM3, PBI1, PLC1, ACM1, KEL3, BBP1, GAL4, HUT1, HSP82, NEW1, FMP40, THI6, HRR25, NAB3, MF(ALPHA)1, MRN1, CBC2, CUP9, SPT14, OYE3, MEX67, BEM4,
CDC60, PRM4, UME1, RPL5, SPO19, HHO1, SPC29, DBP1, YPL113C, PEX25, CAR1, GDE1, SSE1, EEB1, SEC16, BRO1, MUK1, BTS1, TIM50, PDR12, CAM1, SRL4, SVL3, SMA1, ECM23,
TAF3, AIM45, ICL2, REC8, YPR015C, MCM4, SDD4, YPR027C, APL4, SRO7, ATG11, SMK1, ARO7, JID1, FCY1, ROX1, SPE3, YPR078C, MRL1, TEF1, SYT1, PRE2, RPN7, CLB5, YLH47,
ANT1, TAZ1, NOC4, CUR1, KRE6, SGV1, TIF3, MET16, PRP4, GDB1, CNE1, OAF1, GEM1, PTA1, GIP4, MYO4, DRS2, PMT2, CCR4, LDS1, DEP1, SSA1, NUP60, CDC15, PRM9,
YAT1, SWH1, FLO1, SRO77, PKC1, MRX3, MAP2, ALG3, YBL081W, AST1, PTH2, ECM13, FUI1, STU1, MCM2, RRN6, SCT1, LAA2, HIR1, NTH2, DSF2, GAL7, GAL10, GAL1, CHS3,
OLA1, RKM3, FAT1, GIP1, PRP6, BAP2, TAT1, HSP26, ECM8, RPG1, SEC18, MIS1, ARG3, ALY2, NET1, JEM1, ARG2, NUP82, IKS1, SDH9, YJL043W, LOH1, IRC18, KAR2, VPS53,
YKR104W, LYS20, IMP21, LYS21, YML100W-A, MIP6, AAP1, YBL100W-C, MIN7, YDL007C-A, YKL104W-A

RNA-seq analysis - WT vs TF Deletion (indirect evidence; Zhu 2015, PMID 26245832). Strain SK1. Condition: Cells from a stationary culture in YPD medium were inoculated into fresh YPD medium to a final concentration equivalent to an A 600 of 0.25, and grown at 30 °C for 12 h. Genes positively regulated (1018):
YAL065C, PHO5, YMC2, CMD1, TKL2, CBP6, OPY1, AGP2, ATG42, ADH5, ARA1, TBS1, TOS1, YSY6, PGI1, BEM1, COS111, DAD3, MIC12, UBX7, PPS1, PAF1, YBR284W, YBR287W, BSD2,
PHO89, MAL31, PAU24, VBA3, CHA1, YCL042W, GLK1, GRX1, HIS4, YCP4, YCR006C, SAT4, PGK1, PMP1, RIM1, PHO87, MATALPHA2, YCR041W, PER1, ARE1, IMG2, TRX3, KIN82, HMRA1, GIT1,
EMA35, YCR101C, AIM6, GYP7, BRE4, HBT1, FMP45, TIM22, SHR3, UGA4, RTN2, MGT1, ARF1, VMA1, INH1, YDL177C, PAR32, DHH1, STE7, CRD1, ARF2, SRF1, STF1, VCX1, PCL2,
SNA4, EXP1, ATG20, YDL086W, SUB2, BDF2, COX9, MBP1, KNH1, MRP10, FAD1, SIR2, ARP2, MRX9, RTK1, GPD1, GPM2, GRX6, YDL009C, ATP16, MCD1, RCR2, TRP1, GCV1, MIX14,
PST2, ENA5, ENA2, ENA1, RSM10, NRG1, TPI1, DET1, PST1, YDR061W, AIM7, DOA4, FMP16, PAA1, SNF11, TPS2, PPH3, RAD55, SED1, STN1, SLU7, TVP15, MRPL1, INO2, SAC6,
RUB1, SWI5, NUM1, CPR1, SEC7, HMO1, NGG1, CSN9, UME6, RAD9, HTB1, HTA1, IVY1, AMD2, YDR248C, YDR262W, YDR274C, PMP3, DPP1, MHR1, ATP5, RSC3, SRB7, IPK1, OMS1,
MCM21, YFT2, TIM11, MRP1, PAL1, TRP4, SEM1, YPR1, VPS74, FRQ1, ATP17, LSM6, SDH6, COI1, ATO3, CIN10, NCB2, HPT1, ADE8, DYN2, PPM1, DOT1, PPN1, HEH2, MFA1,
STP1, PRP3, CWC21, KRE2, ITR1, GIN4, EMI1, GRX2, KRE28, STL1, YEL068C, YEL067C, SIT1, CAN1, CIN8, SOM1, VMA8, RML2, PAU2, UTR2, VMA3, TIM9, EAF5, PMP2, GTT3,
UBC8, GIM4, MNN1, FAA2, BIM1, GPA2, CHZ1, FIR1, YER034W, PHM8, HVG1, YER039C-A, GLN3, RSM18, HMF1, PET117, CEM1, ARG56, VTC1, SER3, UBC6, YER121W, COM2, GLC7, RTR1,
MAG1, UBP5, SPI1, YER158C, BUR6, RPH1, YFL064C, COS4, SWP82, EMP47, RGD2, YPT1, AGX1, MDJ1, HSP12, IES1, SPB4, LOC1, MIC19, CMK1, SMC2, OSW7, SAP155, ERJ5, DUG1,
KGD4, IRC7, ZRT1, RTF1, ADE57, OST5, MTC3, YIP4, HOS2, COX13, STR3, MND1, HUR1, PMR1, CUP2, MRM2, GPG1, VPS73, MPC1, KXD1, AFT1, PKP2, MIG1, PIB2, ALK1,
PMA1, BRP1, PMC1, COG7, STF2, SEC9, MSB2, MTL1, THG1, MSP1, ERV1, POP6, IMO32, TFC4, FMP48, MCO32, LST7, ADE6, YGR067C, PDC6, CTT1, DBF2, GTF1, SYF2, GPC1,
CCM1, CHO2, CBP4, QCR9, CRH1, TDH3, XKS1, ADE3, TDA10, SER2, TRX2, RTA1, RSM27, PHB2, PHO81, PFK1, ENO1, GND2, SCW4, BGL2, COS6, GUT1, GOS1, WSC4, AIM17,
OPI1, TIM10, STP2, MYO1, DAP2, RRF1, MSC7, VMA10, SMF2, COX6, CUP1-1, CUP1-2, FYV4, GIC1, HTD2, NOP10, SAE3, LRP1, SAM35, RTC3, HXT5, PAL2, SFB3, SBE22, GRE3,
YPT35, UBA4, ARP1, IGO2, YCK1, SPL2, YHR138C, SPS100, CHS7, MRPL6, RTT107, KEL1, ENO2, CTR2, ERG9, CRG1, YHR210C, PHO12, PAU14, SUC2, UBP7, GUT2, AXL2, OM45, FKH1,
AYR1, SIM1, HIS5, PFK26, SLM1, YIL102C, FMC1, AVT7, AIM19, RNR3, YIL060W, YIL059C, RGI2, SYG1, MET30, APQ12, CST6, EMA17, EMC5, EST3, MPH1, DSN1, YAP5, FLO11, DAL4,
DAL7, GTT1, YJL213W, PEX2, NCE101, UBP12, ELO1, ATG36, CPS1, TOH1, ERG20, QCR8, HAL5, FMP33, HSP150, CIS3, INO1, SNA3, ROQ1, URA2, PHO86, MDV1, GZF3, GSM1, SAP185,
MRPL49, VTC4, SYS1, APL1, POL31, MHO1, TDH2, SPC1, YJR015W, TES1, LSM8, PET191, GEF1, VPS55, RAD7, APS2, PTK2, OPI3, MOG1, HOC1, TMH11, BUD4, SOD1, CPA2, IBA57,
ENT3, XPT1, HOM6, YJR146W, DAL5, SRY1, UBA1, PTK1, MIA40, ACP1, CNB1, PXA2, MTR2, ASH1, FAS1, COY1, TPO5, MRPL38, PIR1, PIR3, ELF1, RPS27A, GPM1, MCR1, DBR1,
SDH3, CTK1, CMC1, SSH4, VPH2, RAD27, SLD2, CWP2, CWP1, YJU3, YKL091C, MDH1, YKL069W, BLI1, FBA1, TOA2, TMA19, MDM35, SFK1, GPX1, SKA1, SPT23, HCS1, PUT3, ARC19,
PRP40, SFT1, BYE1, MRP17, MEH1, PRY2, NTR2, SET3, GMH1, DAL80, DID2, GAP1, PLN1, FMP46, PAM17, GPT2, MSA2, MTD1, ESL2, UBP11, BAS1, VBA5, POM33, SPA2, BPT1,
EMC6, COX17, SSK1, YEH2, SED5, RSC58, COX12, AFB1, NFG1, PDC1, NRS1, ERG3, SHM2, SIC1, SRL2, ALT1, XDJ1, NYV1, HRT3, AHP1, CCW12, SRN2, YPS1, ZRT2, ACE2,
NHA1, PUT1, RMP1, SMD3, ACS2, SHH4, IDP2, TFS1, SAM1, SWI6, MMR1, NCW2, COQ9, QRI5, ATG38, IRC20, SYM1, NDL1, YLR257W, YPT6, DCS1, SMD2, EXG1, MET17, MRPL15,
TMA10, NMA1, ORM2, TAL1, ADE13, ARC18, STP3, CCW14, COX8, BLS1, PUN1, DCK1, TUS1, TSR2, ECM30, COX14, MSC1, PHO84, GTR1, VAN1, TSL1, UFO1, ATP18, SUR7, GSF2,
YMD8, PLB2, YMR007W, PLB1, ADI1, HXT2, MSN2, SUB1, YET2, ARA2, IOC4, FET3, AEP1, MOT3, VPS20, YMR084W, YMR085W, VBA1, YMR090W, MUB1, YMR103C, YPK2, SPG4, ILV2, MED11,
FOL3, YMR114C, ADE17, NCW1, PSO2, YMR155W, PAH1, ALD3, DDR48, PAI3, SIP18, CTL1, YMR181C, RTP1, GYL1, ICY1, VTI1, CLN1, PFK2, ERG12, DML1, GAS3, SKY1, MRPL44, RRP5,
COA6, GAD1, GTO3, HOR7, GFD1, COX7, PPA2, URA10, GPI12, YKU70, MRPL33, DSS1, TDA1, GOT1, JNM1, DYN3, ADE4, ADH2, SCW10, GAS1, GLC8, DIA1, YMR316C-A, YMR320W, EGT2,
DAL82, SKP2, TOS6, MRX6, PCL1, CAF120, GOR1, MRPL17, SLA2, NAR1, YTP1, ADE12, RRG9, VID27, GCR2, CHS1, YNL190W, KAR1, RHO5, FMP41, BNI5, IGO1, MPF1, MEP2, EAF7,
FYV6, TOM22, LEU4, MET4, AVT4, MIC27, OCA1, RAS2, YPT53, MKT1, SWS2, NIS1, MSK1, TOM7, YNL058C, OCA2, YNL046W, BDP1, GPI15, NCE103, HHT2, HHF2, CRZ1, RCM1, ARK1,
YNL019C, PBI2, IDP3, ASI3, ATO2, ACC1, ABZ1, EGO4, RSM19, COQ2, AGA1, PET494, FPK1, MNT4, DSE4, BSC5, GRE2, DCP1, PEX11, VPS68, YOL118C, RRI2, MSN1, SKM1, ZEO1,
ADH1, PHM7, ATG19, MDM20, SDH5, GPD2, ARG1, DDR2, IFM1, TOS7, CMK2, PLB3, TSR3, ROD1, SFM1, CIN5, PEP12, CYC2, WHI2, TOM6, VHS3, GYP1, RTS2, BUD21, ECM3,
OST2, GCY1, PFY1, LEO1, ADE2, BAG7, SIA1, MDM32, SPP2, RPB2, PNS1, DCS2, YOR186W, PEX27, TOA1, RPB10, AIM41, STE13, RCN2, MCP1, MGE1, IRC13, YOR238W, DGA1, SRL1,
NAT5, VPH1, CAF20, HUA2, RDL1, RRP36, MPD1, YOR289W, BUD7, YOR302W, CPA1, HSH49, FRT1, SNC2, YOR342C, YOR343C, TYE7, REV1, PUT4, SNX3, PIP2, SCP1, FIT3, FEX1, ERR2,
ATP15, DIP5, YPL264C, APM1, YPL229W, GRE1, FLC1, SAR1, YIG1, RSA1, UIP4, RTC6, SET6, SVS1, RAD53, ATG5, NOP53, GIP3, RNY1, MRP51, HOS3, GLR1, YDC1, ATP4, GCR1,
YPL071C, HTC1, ALD6, SUR1, LEE1, KTR6, ARL3, YPL039W, MET31, PMA2, VTC3, CTF19, IRC15, MRPS16, LSP1, HAL1, CMR3, ATP20, YOP1, CSR2, GLN1, ERV2, THP3, TKL1, DIB1,
TMH18, YPR099C, MRPL51, SNT309, GLD1, PIS1, MRI1, CLB2, ASN1, SUE1, PIN3, NCA2, GPH1, RHO1, MRP2, YPR172W, HDA3, RPO26, OPT2, SNR86, GDH3, BDH1, GPB2, AIM2, GCV3,
CDC19, MTW1, FUN19, POP5, PSK1, TPD3, FUN14, ADE1, UIP3, YAR066W, PHO11, PAU9, SFT2, ATP1, HOI1, ATG8, UBP13, CMC2, SAS3, SEC17, MOH1, RRT1, EDE1, MRPL16, APL3,
YBL029C-A, LSM2, POP8, PEP1, FUS3, HTA2, ECM15, RER2, GPI18, RCR1, UGA2, HHF1, HHT1, ETR1, YPK3, CDS1, CSG2, CHS2, ATP3, QDR3, RFS1, MRX18, NRG2, ECM33, TEC1,
YBR085C-A, IST2, POL30, PRY1, PRY3, DLS1, COA3, ZAP1, TDH1, CHM7, AIM22, MHP1, ECM19, COQ21, YCL012C, YCR024C-B, YDR003W-A, YDR034C-D, PCC1, SNR19, YDR210W-A, YDR524C-B, YFL041W-A, SNR17A, YGR109W-B,
RUF5-2, LSO2, YGR240C-A, SNR11, YHR050W-A, YHR175W-A, DPI8, YKL096C-B, YLR154C-H, YLR256W-A, YLR285C-A, YLR361C-A, YSF3, GIP2, CMC4, VMA9, YNL042W-B, YOR343W-B, COA2, SPO24, MNC1, SNR32, SNR41, YDR210W-B, YDR261W-B,
YNCG0003C, YNCD0009W, YNCN0004W, YNCJ0015W, MIN6, YDR524W-C, FMP49, MEO1, YCL048W-A, CMI8, DPC7, YPR145C-A, YPR170W-B, RUF5-1, RDN5-2, YHR054C-B, YHR052C-B, YJR107C-A

RNA-seq analysis - WT vs TF Deletion (indirect evidence; Zhu 2015, PMID 26245832). Strain SK1. Condition: Cells were grown in YPA for 13.5–14 hr at 30°, harvested, resuspended in 2% potassium acetate, and sporulated at 30°. Then, 15 OD600 units of cells were collected at 4 hr in meiosis for RNAseq. Transcription factor gene deletion. Genes positively regulated (1018):
YAL065C, PHO5, YMC2, CMD1, TKL2, CBP6, OPY1, AGP2, ATG42, ADH5, ARA1, TBS1, TOS1, YSY6, PGI1, BEM1, COS111, DAD3, MIC12, UBX7, PPS1, PAF1, YBR284W, YBR287W, BSD2,
PHO89, MAL31, PAU24, VBA3, CHA1, YCL042W, GLK1, GRX1, HIS4, YCP4, YCR006C, SAT4, PGK1, PMP1, RIM1, PHO87, MATALPHA2, YCR041W, PER1, ARE1, IMG2, TRX3, KIN82, HMRA1, GIT1,
EMA35, YCR101C, AIM6, GYP7, BRE4, HBT1, FMP45, TIM22, SHR3, UGA4, RTN2, MGT1, ARF1, VMA1, INH1, YDL177C, PAR32, DHH1, STE7, CRD1, ARF2, SRF1, STF1, VCX1, PCL2,
SNA4, EXP1, ATG20, YDL086W, SUB2, BDF2, COX9, MBP1, KNH1, MRP10, FAD1, SIR2, ARP2, MRX9, RTK1, GPD1, GPM2, GRX6, YDL009C, ATP16, MCD1, RCR2, TRP1, GCV1, MIX14,
PST2, ENA5, ENA2, ENA1, RSM10, NRG1, TPI1, DET1, PST1, YDR061W, AIM7, DOA4, FMP16, PAA1, SNF11, TPS2, PPH3, RAD55, SED1, STN1, SLU7, TVP15, MRPL1, INO2, SAC6,
RUB1, SWI5, NUM1, CPR1, SEC7, HMO1, NGG1, CSN9, UME6, RAD9, HTB1, HTA1, IVY1, AMD2, YDR248C, YDR262W, YDR274C, PMP3, DPP1, MHR1, ATP5, RSC3, SRB7, IPK1, OMS1,
MCM21, YFT2, TIM11, MRP1, PAL1, TRP4, SEM1, YPR1, VPS74, FRQ1, ATP17, LSM6, SDH6, COI1, ATO3, CIN10, NCB2, HPT1, ADE8, DYN2, PPM1, DOT1, PPN1, HEH2, MFA1,
STP1, PRP3, CWC21, KRE2, ITR1, GIN4, EMI1, GRX2, KRE28, STL1, YEL068C, YEL067C, SIT1, CAN1, CIN8, SOM1, VMA8, RML2, PAU2, UTR2, VMA3, TIM9, EAF5, PMP2, GTT3,
UBC8, GIM4, MNN1, FAA2, BIM1, GPA2, CHZ1, FIR1, YER034W, PHM8, HVG1, YER039C-A, GLN3, RSM18, HMF1, PET117, CEM1, ARG56, VTC1, SER3, UBC6, YER121W, COM2, GLC7, RTR1,
MAG1, UBP5, SPI1, YER158C, BUR6, RPH1, YFL064C, COS4, SWP82, EMP47, RGD2, YPT1, AGX1, MDJ1, HSP12, IES1, SPB4, LOC1, MIC19, CMK1, SMC2, OSW7, SAP155, ERJ5, DUG1,
KGD4, IRC7, ZRT1, RTF1, ADE57, OST5, MTC3, YIP4, HOS2, COX13, STR3, MND1, HUR1, PMR1, CUP2, MRM2, GPG1, VPS73, MPC1, KXD1, AFT1, PKP2, MIG1, PIB2, ALK1,
PMA1, BRP1, PMC1, COG7, STF2, SEC9, MSB2, MTL1, THG1, MSP1, ERV1, POP6, IMO32, TFC4, FMP48, MCO32, LST7, ADE6, YGR067C, PDC6, CTT1, DBF2, GTF1, SYF2, GPC1,
CCM1, CHO2, CBP4, QCR9, CRH1, TDH3, XKS1, ADE3, TDA10, SER2, TRX2, RTA1, RSM27, PHB2, PHO81, PFK1, ENO1, GND2, SCW4, BGL2, COS6, GUT1, GOS1, WSC4, AIM17,
OPI1, TIM10, STP2, MYO1, DAP2, RRF1, MSC7, VMA10, SMF2, COX6, CUP1-1, CUP1-2, FYV4, GIC1, HTD2, NOP10, SAE3, LRP1, SAM35, RTC3, HXT5, PAL2, SFB3, SBE22, GRE3,
YPT35, UBA4, ARP1, IGO2, YCK1, SPL2, YHR138C, SPS100, CHS7, MRPL6, RTT107, KEL1, ENO2, CTR2, ERG9, CRG1, YHR210C, PHO12, PAU14, SUC2, UBP7, GUT2, AXL2, OM45, FKH1,
AYR1, SIM1, HIS5, PFK26, SLM1, YIL102C, FMC1, AVT7, AIM19, RNR3, YIL060W, YIL059C, RGI2, SYG1, MET30, APQ12, CST6, EMA17, EMC5, EST3, MPH1, DSN1, YAP5, FLO11, DAL4,
DAL7, GTT1, YJL213W, PEX2, NCE101, UBP12, ELO1, ATG36, CPS1, TOH1, ERG20, QCR8, HAL5, FMP33, HSP150, CIS3, INO1, SNA3, ROQ1, URA2, PHO86, MDV1, GZF3, GSM1, SAP185,
MRPL49, VTC4, SYS1, APL1, POL31, MHO1, TDH2, SPC1, YJR015W, TES1, LSM8, PET191, GEF1, VPS55, RAD7, APS2, PTK2, OPI3, MOG1, HOC1, TMH11, BUD4, SOD1, CPA2, IBA57,
ENT3, XPT1, HOM6, YJR146W, DAL5, SRY1, UBA1, PTK1, MIA40, ACP1, CNB1, PXA2, MTR2, ASH1, FAS1, COY1, TPO5, MRPL38, PIR1, PIR3, ELF1, RPS27A, GPM1, MCR1, DBR1,
SDH3, CTK1, CMC1, SSH4, VPH2, RAD27, SLD2, CWP2, CWP1, YJU3, YKL091C, MDH1, YKL069W, BLI1, FBA1, TOA2, TMA19, MDM35, SFK1, GPX1, SKA1, SPT23, HCS1, PUT3, ARC19,
PRP40, SFT1, BYE1, MRP17, MEH1, PRY2, NTR2, SET3, GMH1, DAL80, DID2, GAP1, PLN1, FMP46, PAM17, GPT2, MSA2, MTD1, ESL2, UBP11, BAS1, VBA5, POM33, SPA2, BPT1,
EMC6, COX17, SSK1, YEH2, SED5, RSC58, COX12, AFB1, NFG1, PDC1, NRS1, ERG3, SHM2, SIC1, SRL2, ALT1, XDJ1, NYV1, HRT3, AHP1, CCW12, SRN2, YPS1, ZRT2, ACE2,
NHA1, PUT1, RMP1, SMD3, ACS2, SHH4, IDP2, TFS1, SAM1, SWI6, MMR1, NCW2, COQ9, QRI5, ATG38, IRC20, SYM1, NDL1, YLR257W, YPT6, DCS1, SMD2, EXG1, MET17, MRPL15,
TMA10, NMA1, ORM2, TAL1, ADE13, ARC18, STP3, CCW14, COX8, BLS1, PUN1, DCK1, TUS1, TSR2, ECM30, COX14, MSC1, PHO84, GTR1, VAN1, TSL1, UFO1, ATP18, SUR7, GSF2,
YMD8, PLB2, YMR007W, PLB1, ADI1, HXT2, MSN2, SUB1, YET2, ARA2, IOC4, FET3, AEP1, MOT3, VPS20, YMR084W, YMR085W, VBA1, YMR090W, MUB1, YMR103C, YPK2, SPG4, ILV2, MED11,
FOL3, YMR114C, ADE17, NCW1, PSO2, YMR155W, PAH1, ALD3, DDR48, PAI3, SIP18, CTL1, YMR181C, RTP1, GYL1, ICY1, VTI1, CLN1, PFK2, ERG12, DML1, GAS3, SKY1, MRPL44, RRP5,
COA6, GAD1, GTO3, HOR7, GFD1, COX7, PPA2, URA10, GPI12, YKU70, MRPL33, DSS1, TDA1, GOT1, JNM1, DYN3, ADE4, ADH2, SCW10, GAS1, GLC8, DIA1, YMR316C-A, YMR320W, EGT2,
DAL82, SKP2, TOS6, MRX6, PCL1, CAF120, GOR1, MRPL17, SLA2, NAR1, YTP1, ADE12, RRG9, VID27, GCR2, CHS1, YNL190W, KAR1, RHO5, FMP41, BNI5, IGO1, MPF1, MEP2, EAF7,
FYV6, TOM22, LEU4, MET4, AVT4, MIC27, OCA1, RAS2, YPT53, MKT1, SWS2, NIS1, MSK1, TOM7, YNL058C, OCA2, YNL046W, BDP1, GPI15, NCE103, HHT2, HHF2, CRZ1, RCM1, ARK1,
YNL019C, PBI2, IDP3, ASI3, ATO2, ACC1, ABZ1, EGO4, RSM19, COQ2, AGA1, PET494, FPK1, MNT4, DSE4, BSC5, GRE2, DCP1, PEX11, VPS68, YOL118C, RRI2, MSN1, SKM1, ZEO1,
ADH1, PHM7, ATG19, MDM20, SDH5, GPD2, ARG1, DDR2, IFM1, TOS7, CMK2, PLB3, TSR3, ROD1, SFM1, CIN5, PEP12, CYC2, WHI2, TOM6, VHS3, GYP1, RTS2, BUD21, ECM3,
OST2, GCY1, PFY1, LEO1, ADE2, BAG7, SIA1, MDM32, SPP2, RPB2, PNS1, DCS2, YOR186W, PEX27, TOA1, RPB10, AIM41, STE13, RCN2, MCP1, MGE1, IRC13, YOR238W, DGA1, SRL1,
NAT5, VPH1, CAF20, HUA2, RDL1, RRP36, MPD1, YOR289W, BUD7, YOR302W, CPA1, HSH49, FRT1, SNC2, YOR342C, YOR343C, TYE7, REV1, PUT4, SNX3, PIP2, SCP1, FIT3, FEX1, ERR2,
ATP15, DIP5, YPL264C, APM1, YPL229W, GRE1, FLC1, SAR1, YIG1, RSA1, UIP4, RTC6, SET6, SVS1, RAD53, ATG5, NOP53, GIP3, RNY1, MRP51, HOS3, GLR1, YDC1, ATP4, GCR1,
YPL071C, HTC1, ALD6, SUR1, LEE1, KTR6, ARL3, YPL039W, MET31, PMA2, VTC3, CTF19, IRC15, MRPS16, LSP1, HAL1, CMR3, ATP20, YOP1, CSR2, GLN1, ERV2, THP3, TKL1, DIB1,
TMH18, YPR099C, MRPL51, SNT309, GLD1, PIS1, MRI1, CLB2, ASN1, SUE1, PIN3, NCA2, GPH1, RHO1, MRP2, YPR172W, HDA3, RPO26, OPT2, SNR86, GDH3, BDH1, GPB2, AIM2, GCV3,
CDC19, MTW1, FUN19, POP5, PSK1, TPD3, FUN14, ADE1, UIP3, YAR066W, PHO11, PAU9, SFT2, ATP1, HOI1, ATG8, UBP13, CMC2, SAS3, SEC17, MOH1, RRT1, EDE1, MRPL16, APL3,
YBL029C-A, LSM2, POP8, PEP1, FUS3, HTA2, ECM15, RER2, GPI18, RCR1, UGA2, HHF1, HHT1, ETR1, YPK3, CDS1, CSG2, CHS2, ATP3, QDR3, RFS1, MRX18, NRG2, ECM33, TEC1,
YBR085C-A, IST2, POL30, PRY1, PRY3, DLS1, COA3, ZAP1, TDH1, CHM7, AIM22, MHP1, ECM19, COQ21, YCL012C, YCR024C-B, YDR003W-A, YDR034C-D, PCC1, SNR19, YDR210W-A, YDR524C-B, YFL041W-A, SNR17A, YGR109W-B,
RUF5-2, LSO2, YGR240C-A, SNR11, YHR050W-A, YHR175W-A, DPI8, YKL096C-B, YLR154C-H, YLR256W-A, YLR285C-A, YLR361C-A, YSF3, GIP2, CMC4, VMA9, YNL042W-B, YOR343W-B, COA2, SPO24, MNC1, SNR32, SNR41, YDR210W-B, YDR261W-B,
YNCG0003C, YNCD0009W, YNCN0004W, YNCJ0015W, MIN6, YDR524W-C, FMP49, MEO1, YCL048W-A, CMI8, DPC7, YPR145C-A, YPR170W-B, RUF5-1, RDN5-2, YHR054C-B, YHR052C-B, YJR107C-A

Systematic name: YKR099W
Product: Bas1p
